Organism: Homo sapiens

Receptors in cell-cell communication lists:
1. CXCR1 (C-X-C chemokine receptor type 1): listed by Baccin 2019 (via LIANA), CellCall (via LIANA), CellChatDB (via LIANA), CellChatDB v2, CellPhoneDB (via LIANA), CellPhoneDB v5, CellTalkDB, Cellinker (via LIANA), ConnectomeDB2025, Guide to Pharmacology (via LIANA), HPMR (via LIANA), ICELLNET (via LIANA), ICELLNET v2, LIANA consensus, LRdb, NicheNet v1, NicheNet v2, OmniPath ligrecextra, Pavlicev 2017, Qiao 2014, Ramilowski 2015, connectomeDB2020, iTALK; CXCL signalling; secreted signaling; KEGG: hsa04060; Signaling by Chemokines; ligand-receptor; Chemokine: CXC; secreted ligand; literature supported; stimulation; cytokine; PMID 24218476, 22633458, 10699158, 12964882, 9692902, 10593335, 17197447, 9485196, 8702798, 16189514
2. CXCR2 (C-X-C chemokine receptor type 2): listed by Baccin 2019 (via LIANA), CellCall (via LIANA), CellChatDB (via LIANA), CellChatDB v2, CellPhoneDB (via LIANA), CellPhoneDB v5, CellTalkDB, Cellinker (via LIANA), ConnectomeDB2025, Guide to Pharmacology (via LIANA), ICELLNET (via LIANA), ICELLNET v2, LIANA consensus, LRdb, NicheNet v1, NicheNet v2, OmniPath ligrecextra, Pavlicev 2017, Qiao 2014, Ramilowski 2015, connectomeDB2020, iTALK; CXCL signalling; secreted signaling; KEGG: hsa04060; Signaling by Chemokines; ligand-receptor; Chemokine: CXC; secreted ligand; literature supported; stimulation; cytokine; PMID 24218476, 22633458, 9692902, 12964882, 10593335, 9485196, 8702798, 16189514
3. ACKR1 (Atypical chemokine receptor 1): listed by Baccin 2019 (via LIANA), CellChatDB (via LIANA), CellChatDB v2, CellTalkDB, Cellinker (via LIANA), ConnectomeDB2025, LIANA consensus, LRdb, NicheNet v1, NicheNet v2, Pavlicev 2017; CXCL signalling; secreted signaling; predicted; PMID 26740381, 10699158, 15358176
4. ADRA2A (Alpha-2A adrenergic receptor): listed by CellTalkDB, LIANA consensus, LRdb, NicheNet v1, OmniPath ligrecextra; predicted; PMID 32196115
5. GRM7 (Metabotropic glutamate receptor 7): listed by CellTalkDB, LIANA consensus, LRdb, NicheNet v1, OmniPath ligrecextra; predicted; PMID 32196115
6. MTNR1A (Melatonin receptor type 1A): listed by CellTalkDB, LIANA consensus, LRdb, NicheNet v1, OmniPath ligrecextra; predicted; PMID 32196115
7. ACKR3 (Atypical chemokine receptor 3): listed by NicheNet v1; predicted
8. ADORA1 (Adenosine receptor A1): listed by NicheNet v1; predicted
9. ADORA3 (Adenosine receptor A3): listed by NicheNet v1; predicted
10. ADRA2B (Alpha-2B adrenergic receptor): listed by NicheNet v1; predicted
11. ADRA2C (Alpha-2C adrenergic receptor): listed by NicheNet v1; predicted
12. AGTR2 (Type-2 angiotensin II receptor): listed by NicheNet v1; predicted
13. APLNR (Apelin receptor): listed by NicheNet v1; predicted
14. BDKRB1 (B1 bradykinin receptor): listed by NicheNet v1; predicted
15. BDKRB2 (B2 bradykinin receptor): listed by NicheNet v1; predicted
16. C3AR1 (C3a anaphylatoxin chemotactic receptor): listed by NicheNet v1; predicted
17. C5AR1 (C5a anaphylatoxin chemotactic receptor 1): listed by NicheNet v1; predicted
18. CASR (Extracellular calcium-sensing receptor): listed by NicheNet v1; predicted
19. CCR1 (C-C chemokine receptor type 1): listed by NicheNet v1; predicted
20. CCR10 (C-C chemokine receptor type 10): listed by NicheNet v1; predicted
21. CCR2 (C-C chemokine receptor type 2): listed by NicheNet v1; predicted
22. CCR3 (C-C chemokine receptor type 3): listed by NicheNet v1; predicted
23. CCR4 (C-C chemokine receptor type 4): listed by NicheNet v1; predicted
24. CCR5 (C-C chemokine receptor type 5): listed by NicheNet v1; predicted
25. CCR6 (C-C chemokine receptor type 6): listed by NicheNet v1; predicted
26. CCR7 (C-C chemokine receptor type 7): listed by NicheNet v1; predicted
27. CCR8 (C-C chemokine receptor type 8): listed by NicheNet v1; predicted
28. CCR9 (C-C chemokine receptor type 9): listed by NicheNet v1; predicted
29. CHRM2 (Muscarinic acetylcholine receptor M2): listed by NicheNet v1; predicted
30. CHRM4 (Muscarinic acetylcholine receptor M4): listed by NicheNet v1; predicted
31. CNR1 (Cannabinoid receptor 1): listed by NicheNet v1; predicted
32. CNR2 (Cannabinoid receptor 2): listed by NicheNet v1; predicted
33. CXCR3 (C-X-C chemokine receptor type 3): listed by NicheNet v1; predicted
34. CXCR4 (C-X-C chemokine receptor type 4): listed by NicheNet v1; predicted
35. CXCR5 (C-X-C chemokine receptor type 5): listed by NicheNet v1; predicted
36. CXCR6 (C-X-C chemokine receptor type 6): listed by NicheNet v1; predicted
37. DRD2 (Dopamine receptor D2): listed by NicheNet v1; predicted
38. DRD3 (Dopamine receptor D3): listed by NicheNet v1; predicted
39. DRD4 (Dopamine receptor D4): listed by NicheNet v1; predicted
40. FPR1 (N-formyl peptide receptor 1): listed by NicheNet v1; predicted
41. FPR2 (N-formyl peptide receptor 2): listed by NicheNet v1; predicted
42. GABBR1 (Gamma-aminobutyric acid type B receptor subunit 1): listed by NicheNet v1; predicted
43. GABBR2 (Gamma-aminobutyric acid type B receptor subunit 2): listed by NicheNet v1; predicted
44. GALR1 (Galanin receptor type 1): listed by NicheNet v1; predicted
45. GALR2 (Galanin receptor type 2): listed by NicheNet v1; predicted
46. GALR3 (Galanin receptor type 3): listed by NicheNet v1; predicted
47. GPER1 (G protein-coupled estrogen receptor 1): listed by NicheNet v1; predicted
48. GPR17 (Uracil nucleotide/cysteinyl leukotriene receptor): listed by NicheNet v1; predicted
49. GPR18 (N-arachidonyl glycine receptor): listed by NicheNet v1; predicted
50. GPR55 (G protein-coupled receptor 55): listed by NicheNet v1; predicted
51. GRM2 (Metabotropic glutamate receptor 2): listed by NicheNet v1; predicted
52. GRM3 (Metabotropic glutamate receptor 3): listed by NicheNet v1; predicted
53. GRM4 (Metabotropic glutamate receptor 4): listed by NicheNet v1; predicted
54. GRM6 (Metabotropic glutamate receptor 6): listed by NicheNet v1; predicted
55. GRM8 (Metabotropic glutamate receptor 8): listed by NicheNet v1; predicted
56. HCAR1 (Hydroxycarboxylic acid receptor 1): listed by NicheNet v1; predicted
57. HCAR2 (Hydroxycarboxylic acid receptor 2): listed by NicheNet v1; predicted
58. HCAR3 (Hydroxycarboxylic acid receptor 3): listed by NicheNet v1; predicted
59. HRH3 (Histamine H3 receptor): listed by NicheNet v1; predicted
60. HRH4 (Histamine H4 receptor): listed by NicheNet v1; predicted
61. HTR1A (5-hydroxytryptamine receptor 1A): listed by NicheNet v1; predicted
62. HTR1B (5-hydroxytryptamine receptor 1B): listed by NicheNet v1; predicted
63. HTR1D (5-hydroxytryptamine receptor 1D): listed by NicheNet v1; predicted
64. HTR1F (5-hydroxytryptamine receptor 1F): listed by NicheNet v1; predicted
65. HTR5A (5-hydroxytryptamine receptor 5A): listed by NicheNet v1; predicted
66. IL8RA: listed by Pavlicev 2017
67. LPAR1 (Lysophosphatidic acid receptor 1): listed by NicheNet v1; predicted
68. LPAR2 (Lysophosphatidic acid receptor 2): listed by NicheNet v1; predicted
69. LPAR3 (Lysophosphatidic acid receptor 3): listed by NicheNet v1; predicted
70. LPAR5 (Lysophosphatidic acid receptor 5): listed by NicheNet v1; predicted
71. MCHR1 (Melanin-concentrating hormone receptor 1): listed by NicheNet v1; predicted
72. MTNR1B (Melatonin receptor type 1B): listed by NicheNet v1; predicted
73. NMUR1 (Neuromedin-U receptor 1): listed by NicheNet v1; predicted
74. NMUR2 (Neuromedin-U receptor 2): listed by NicheNet v1; predicted
75. NPBWR1 (Neuropeptides B/W receptor type 1): listed by NicheNet v1; predicted
76. NPY1R (Neuropeptide Y receptor type 1): listed by NicheNet v1; predicted
77. NPY2R (Neuropeptide Y receptor type 2): listed by NicheNet v1; predicted
78. NPY4R (Neuropeptide Y receptor type 4): listed by NicheNet v1; predicted
79. NPY5R (Neuropeptide Y receptor type 5): listed by NicheNet v1; predicted
80. OPRD1 (Delta-type opioid receptor): listed by NicheNet v1; predicted
81. OPRK1 (Kappa-type opioid receptor): listed by NicheNet v1; predicted
82. OPRL1 (Nociceptin receptor): listed by NicheNet v1; predicted
83. OPRM1 (Mu-type opioid receptor): listed by NicheNet v1; predicted
84. OXGR1 (2-oxoglutarate receptor 1): listed by NicheNet v1; predicted
85. P2RY12 (P2Y purinoceptor 12): listed by NicheNet v1; predicted
86. P2RY13 (P2Y purinoceptor 13): listed by NicheNet v1; predicted
87. P2RY14 (P2Y purinoceptor 14): listed by NicheNet v1; predicted
88. P2RY4 (P2Y purinoceptor 4): listed by NicheNet v1; predicted
89. PIGR (Polymeric immunoglobulin receptor): listed by NicheNet v1; predicted
90. PTGDR2 (Prostaglandin D2 receptor 2): listed by NicheNet v1; predicted
91. PTGER3 (Prostaglandin E2 receptor EP3 subtype): listed by NicheNet v1; predicted
92. RXFP3 (Relaxin-3 receptor 1): listed by NicheNet v1; predicted
93. RXFP4 (Relaxin-3 receptor 2): listed by NicheNet v1; predicted
94. S1PR1 (Sphingosine 1-phosphate receptor 1): listed by NicheNet v1; predicted
95. S1PR2 (Sphingosine 1-phosphate receptor 2): listed by NicheNet v1; predicted
96. S1PR3 (Sphingosine 1-phosphate receptor 3): listed by NicheNet v1; predicted
97. S1PR4 (Sphingosine 1-phosphate receptor 4): listed by NicheNet v1; predicted
98. S1PR5 (Sphingosine 1-phosphate receptor 5): listed by NicheNet v1; predicted
99. SSTR1 (Somatostatin receptor type 1): listed by NicheNet v1; predicted
100. SSTR2 (Somatostatin receptor type 2): listed by NicheNet v1; predicted
101. SSTR3 (Somatostatin receptor type 3): listed by NicheNet v1; predicted
102. SSTR4 (Somatostatin receptor type 4): listed by NicheNet v1; predicted
103. SSTR5 (Somatostatin receptor type 5): listed by NicheNet v1; predicted
104. SUCNR1 (Succinate receptor 1): listed by NicheNet v1; predicted
105. TAS2R1 (Taste receptor type 2 member 1): listed by NicheNet v1; predicted
106. TAS2R10 (Taste receptor type 2 member 10): listed by NicheNet v1; predicted
107. TAS2R13 (Taste receptor type 2 member 13): listed by NicheNet v1; predicted
108. TAS2R14 (Taste receptor type 2 member 14): listed by NicheNet v1; predicted
109. TAS2R16 (Taste receptor type 2 member 16): listed by NicheNet v1; predicted
110. TAS2R3 (Taste receptor type 2 member 3): listed by NicheNet v1; predicted
111. TAS2R31 (Taste receptor type 2 member 31): listed by NicheNet v1; predicted
112. TAS2R38 (Taste receptor type 2 member 38): listed by NicheNet v1; predicted
113. TAS2R39 (Taste receptor type 2 member 39): listed by NicheNet v1; predicted
114. TAS2R4 (Taste receptor type 2 member 4): listed by NicheNet v1; predicted
115. TAS2R40 (Taste receptor type 2 member 40): listed by NicheNet v1; predicted
116. TAS2R41 (Taste receptor type 2 member 41): listed by NicheNet v1; predicted
117. TAS2R46 (Taste receptor type 2 member 46): listed by NicheNet v1; predicted
118. TAS2R60 (Taste receptor type 2 member 60): listed by NicheNet v1; predicted
119. TAS2R7 (Taste receptor type 2 member 7): listed by NicheNet v1; predicted

Ligand: CXCL6
Protein name: C-X-C motif chemokine 6